# vapB15 regulon

Organism: Mycobacterium tuberculosis H37Rv
Source: Abasy Atlas

Activated targets (1):
- vapC15, ribonuclease VapC15: weak evidence

Targets with no stated sign (13):
- lprO, lipoprotein LprO: weak evidence
- Rv0178, Mce associated membrane protein: weak evidence
- eccD5, ESX-5 type VII secretion system protein EccD: weak evidence
- yrbE1A, membrane protein: weak evidence
- ppe17, PPE family protein PPE17: weak evidence
- glpQ2, glycerophosphoryl diester phosphodiesterase GlpQ: weak evidence
- espD, ESX-1 secretion-associated protein EspD: weak evidence
- vapB15, antitoxin VapB15: weak evidence
- pks13, polyketide synthase: weak evidence
- accD4, propionyl-CoA carboxylase subunit beta AccD: weak evidence
- lpqT, lipoprotein LpqT: weak evidence
- fadE23, acyl-CoA dehydrogenase FadE23: weak evidence
- Rv3492c, Mce associated protein: weak evidence

Regulator gene: antitoxin VapB15
